nags (ZFIN:ZDB-GENE-121219-2)
Organism: Danio rerio
Type: Gene Ontology causal activity model

Annotated activities:
- nags has L-glutamate N-acetyltransferase activity, acting on acetyl-CoA as donor [PMID 24465614]
- nags has arginine binding [PMID 24465614]